KIAA1210 (Homo sapiens): relations recorded in Comparative Toxicogenomics Database
Gene-to-gene relations here were derived automatically, often by joining two papers through a shared chemical. They need not mean that one gene acts on the other.

KIAA1210 has its state changed by CXCL8 [PMID 25435355, 28238931]; HSPA1A [PMID 25435355, 31730894].
KIAA1210 is affected by aflatoxin B1 [PMID 30157460]; benzo[a]pyrene [PMID 25435355, 27901495]; bisphenol A [PMID 31601247]; fulvestrant [PMID 31601247]; valproic acid [PMID 29154799].